RHEA:10584: 6'-deoxychalcone synthase

Enzyme classification: EC 2.3.1.170, 6'-deoxychalcone synthase
Equation: 4-coumaroyl-CoA + 3 malonyl-CoA + NADPH + 4 H(+) = isoliquiritigenin + 3 CO2 + NADP(+) + 4 CoA + H2O
Left side:
- 4-coumaroyl-CoA [4-coumaroyl-CoA(4−)]: CHEBI:57355; formula C30H38N7O18P3S, charge -4; SMILES CC(C)(COP(=O)([O-])OP(=O)([O-])OC[C@H]1O[C@@H](n2cnc3c(N)ncnc32)[C@H](O)[C@@H]1OP(=O)([O-])[O-])[C@@H](O)C(=O)NCCC(=O)NCCSC(=O)C=Cc1ccc(O)cc1
- NADPH [NADPH(4−)]: CHEBI:57783; formula C21H26N7O17P3, charge -4; SMILES NC(=O)C1=CN([C@@H]2O[C@H](COP(=O)([O-])OP(=O)([O-])OC[C@H]3O[C@@H](n4cnc5c(N)ncnc54)[C@H](OP(=O)([O-])[O-])[C@@H]3O)[C@@H](O)[C@H]2O)C=CC1
- 3 x malonyl-CoA [malonyl-CoA(5−)]: CHEBI:57384; formula C24H33N7O19P3S, charge -5; SMILES CC(C)(COP(=O)([O-])OP(=O)([O-])OC[C@H]1O[C@@H](n2cnc3c(N)ncnc32)[C@H](O)[C@@H]1OP(=O)([O-])[O-])[C@@H](O)C(=O)NCCC(=O)NCCSC(=O)CC(=O)[O-]
- 4 x H(+) [hydron]: CHEBI:15378; formula H, charge 1; SMILES [H+]
Right side:
- isoliquiritigenin: CHEBI:310312; formula C15H12O4, charge 0; SMILES O=C(/C=C/c1ccc(O)cc1)c1ccc(O)cc1O
- NADP(+) [NADP(3−)]: CHEBI:58349; formula C21H25N7O17P3, charge -3; SMILES NC(=O)c1ccc[n+]([C@@H]2O[C@H](COP(=O)([O-])OP(=O)([O-])OC[C@H]3O[C@@H](n4cnc5c(N)ncnc54)[C@H](OP(=O)([O-])[O-])[C@@H]3O)[C@@H](O)[C@H]2O)c1
- H2O [water]: CHEBI:15377; formula H2O, charge 0; SMILES O
- 3 x CO2 [carbon dioxide]: CHEBI:16526; formula CO2, charge 0; SMILES O=C=O
- 4 x CoA [coenzyme A(4−)]: CHEBI:57287; formula C21H32N7O16P3S, charge -4; SMILES CC(C)(COP(=O)([O-])OP(=O)([O-])OC[C@H]1O[C@@H](n2cnc3c(N)ncnc32)[C@H](O)[C@@H]1OP(=O)([O-])[O-])[C@@H](O)C(=O)NCCC(=O)NCCS
Reaction SMILES (left to right): CC(C)(COP(=O)([O-])OP(=O)([O-])OC[C@H]1O[C@@H](N2C=NC3=C2N=CN=C3N)[C@H](O)[C@@H]1OP(=O)([O-])[O-])[C@@H](O)C(=O)NCCC(=O)NCCSC(=O)C=CC1=CC=C(O)C=C1.CC(C)(COP(=O)([O-])OP(=O)([O-])OC[C@H]1O[C@@H](N2C=NC3=C2N=CN=C3N)[C@H](O)[C@@H]1OP(=O)([O-])[O-])[C@@H](O)C(=O)NCCC(=O)NCCSC(=O)CC(=O)[O-].CC(C)(COP(=O)([O-])OP(=O)([O-])OC[C@H]1O[C@@H](N2C=NC3=C2N=CN=C3N)[C@H](O)[C@@H]1OP(=O)([O-])[O-])[C@@H](O)C(=O)NCCC(=O)NCCSC(=O)CC(=O)[O-].CC(C)(COP(=O)([O-])OP(=O)([O-])OC[C@H]1O[C@@H](N2C=NC3=C2N=CN=C3N)[C@H](O)[C@@H]1OP(=O)([O-])[O-])[C@@H](O)C(=O)NCCC(=O)NCCSC(=O)CC(=O)[O-].NC(=O)C1=CN([C@@H]2O[C@H](COP(=O)([O-])OP(=O)([O-])OC[C@H]3O[C@@H](N4C=NC5=C4N=CN=C5N)[C@H](OP(=O)([O-])[O-])[C@@H]3O)[C@@H](O)[C@H]2O)C=CC1.[H+].[H+].[H+].[H+]>>O=C(/C=C/C1=CC=C(O)C=C1)C1=C(O)C=C(O)C=C1.O=C=O.O=C=O.O=C=O.NC(=O)C1=CC=C[N+]([C@@H]2O[C@H](COP(=O)([O-])OP(=O)([O-])OC[C@H]3O[C@@H](N4C=NC5=C4N=CN=C5N)[C@H](OP(=O)([O-])[O-])[C@@H]3O)[C@@H](O)[C@H]2O)=C1.CC(C)(COP(=O)([O-])OP(=O)([O-])OC[C@H]1O[C@@H](N2C=NC3=C2N=CN=C3N)[C@H](O)[C@@H]1OP(=O)([O-])[O-])[C@@H](O)C(=O)NCCC(=O)NCCS.CC(C)(COP(=O)([O-])OP(=O)([O-])OC[C@H]1O[C@@H](N2C=NC3=C2N=CN=C3N)[C@H](O)[C@@H]1OP(=O)([O-])[O-])[C@@H](O)C(=O)NCCC(=O)NCCS.CC(C)(COP(=O)([O-])OP(=O)([O-])OC[C@H]1O[C@@H](N2C=NC3=C2N=CN=C3N)[C@H](O)[C@@H]1OP(=O)([O-])[O-])[C@@H](O)C(=O)NCCC(=O)NCCS.CC(C)(COP(=O)([O-])OP(=O)([O-])OC[C@H]1O[C@@H](N2C=NC3=C2N=CN=C3N)[C@H](O)[C@@H]1OP(=O)([O-])[O-])[C@@H](O)C(=O)NCCC(=O)NCCS.[H]O[H]
Status: approved, chemically balanced.
Gene Ontology function: GO:0033808 6'-deoxychalcone synthase activity
Cross-references: MetaCyc RXN-3142; KEGG R06568

Enzymes curated in Swiss-Prot (1 proteins, 1 organisms):
- Glycine max (Soybean) (Glycine hispida): NAD(P)H-dependent 6'-deoxychalcone synthase (P26690)

Literature: PMID:3355160
